Regulon: GCR2 regulon (part 4 of 5)
Species: Saccharomyces cerevisiae S288c
Database: YEASTRACT+
Systematic name: YNL199C
Product: Gcr2p
Targets: 5681 genes: 173 with DNA binding evidence, 5659 with expression evidence, 151 with both
Sign: positive means that the factor raises the gene's expression

POA1, OLA1, CDS1, RPL4A, YBR032W, HMT1, ATP3, RPS11B, PRP6, TSC3, TRM7, NRG2, TIP1, TAT1, ECM33, RPG1, UBC4, MIS1, RPL19A, GWT1, ARP4, SCP160, PRY3, NET1, UTP18,
YJL068C, DLS1, MRPL8, NUP82, LOG1, TIM54, MTR4, IRC18, TAD2, KAR2, HCA4, MAD2, ECM19, YPR204W, YAR009C, YBR200W-A, YBR219C, COQ21, YCL019W, YCR024C-B, YDR034C-D, MHF2, YBL005W-B, PCC1, SNR19,
RDN18-2, RDN25-2, YDR034C-C, YDR098C-B, YDR098C-A, SNR17B, YDR210C-C, YDR261C-C, YDR316W-B, YDR316W-A, YDR365W-B, YDR365W-A, LYS20, YDR524C-B, YER160C, IMP21, YER138C, ITS2-1, YER137C-A, YER159C-A, YFL002W-A, YGR161C-D, SNR17A, YGR027W-B, YGR038C-A,
YGL188C-A, YGR038C-B, SNR190, YAR010C, TLC1, YGR027W-A, YGR161C-C, SNR11, RDN5-6, YHR086W-A, RDN58-2, YHR175W-A, CMI7, YJR027W, YJR028W, MCO6, YJR026W, LLP1, YLR157C-B, YKL183C-A, SNR14, RDN37-2, LYS21, YLR035C-A, TAR1,
HSK3, YLR154C-H, YLR154C-G, YLR157C-A, YLR227W-B, YLR227W-A, YLR256W-A, SNR189, NME1, YLR342W-A, YLR410W-A, YML045W, YML039W, YML040W, YMR045C, YSF3, SNR10, YNL277W-A, YNL284C-A, VMA9, YNL284C-B, SNR18, YNL054W-A, KSH1, YOL103W-B,
YOL103W-A, YOR032W-A, YOR142W-B, YOR142W-A, SNR13, ITS1-1, YOR343W-B, YRF1-8, YPL257W-A, YPL257W-B, YPR158C-D, SNR191, LSR1, YPR137C-B, YPR137C-A, YPR158C-C, YPR158W-A, YBL005W-A, YBR012W-A, SNR128, YJL077W-B, 15S_RRNa, 21S_RRNa, SNR3, SNR30,
SNR31, SNR32, SNR33, SNR34, SNR35, SNR36, SNR37, SNR39, SNR39B, SNR4, SNR40, SNR41, SNR42, SNR43, SNR44, SNR45, SNR46, SNR48, SNR49, SNR5, SNR50, SNR51, SNR54, SNR55, SNR56,
SNR57, SNR59, SNR6, SNR61, SNR62, SNR63, SNR64, SNR66, SNR67, SNR68, SNR7-L, SNR7-S, SNR70, SNR72, SNR73, SNR74, SNR75, SNR76, SNR77, SNR78, SNR8, SNR9, SUF9, SUP61, YBR012W-B,
YCL020W, YDR210C-D, YDR210W-B, YDR261C-D, YDR261W-A, YDR261W-B, YFL002W-B, YGR161W-A, YGR161W-B, YHR214C-B, YHR214C-C, YJR029W, YLR410W-B, YML045W-A, YMR046C, YMR050C, YMR051C, YNL054W-B, YOR192C-B, YPR158W-B, YNCN0008C, YNCG0011W, YNCI0007C, YNCG0029C, YNCG0008W,
YNCP0019W, YNCF0009C, YNCO0008W, SUP16, YNCK0010W, RPR1, SCR1, SRG1, YBL100W-A, ADF1, YLR157W-D, YLR157W-E, SNR85, PWR1, FMP49, RDN5-1, YER145C-A, DPC13, YGL194C-A, DPM2, YJL077W-A, MIN9, YLR146W-A, YPR170W-B, RDN58-1,
RDN5-2, RDN5-3, RDN5-4, RDN5-5, RDN18-1, RDN25-1, YJR107C-A

RNA-seq analysis - WT vs TF Deletion (indirect evidence; Shin 2021, PMID 33842449). Strain SR7. Condition: Cultures grown to early logarithmic phase in YEP containing 3% galactose. Transcription factor gene deletion. Genes negatively regulated (2034):
PHO5, RXT2, SND3, AIM3, YSA1, CYC8, LYS2, TKL2, MUD1, CBP6, GRS1, MRPL36, TFC1, TPS1, VMA2, CCZ1, ATG42, IRA1, ADH5, ARA1, SPP381, RIB7, AMN1, IFA38, ARL1,
SEC66, SMY2, ECM31, EHT1, FZO1, YPC1, TAF5, BEM1, DER1, MCM7, KTR3, FTH1, DUR12, SDS24, YBP1, PYC2, YBR220C, PDB1, ROT2, OM14, PBP2, VHC1, AAG1, THI2, ALG7,
ISW1, HIS7, MRPS5, SHM1, YPT10, TSC10, PAF1, SSH1, APE3, SNF5, MAL33, MAL31, COS2, HMLALPHA2, HMLALPHA1, FYV5, MIC10, PRD1, KAR4, LRE1, APA1, EMC1, MGR1, PDI1, YCL042W,
GLK1, GID7, SRO9, GRX1, LSB5, HIS4, FUS1, FRM2, AGP1, YCL021W-A, NFS1, BUD3, GBP2, SGF29, YCR006C, SAT4, RVS161, CWH43, MAK32, HSP30, YCR023C, YCR025C, SYP1, BPH1, SNT1,
RRP43, PHO87, MATALPHA2, MATALPHA1, YCR041W, TAF2, PER1, ARE1, TVS1, HCM1, SED4, ATG15, RSA4, SOL2, ERS1, PAT1, SRB8, TUP1, ABP1, FIG2, KIN82, CDC39, HMRA2, LRG1, PHO13,
SHS1, HBT1, PRR2, RTN2, GGC1, SEC31, SNF3, NUS1, UFD2, VMA1, INH1, DLD2, DLD1, GLT1, SFA1, NRP1, CDC9, DHH1, CMR1, CLB3, ATG9, RPN5, LDB17, COP1, CRD1,
BPL1, RPO21, ARF2, CDC53, STF1, YDL129W, CDC48, HNT1, YDL124W, SNA4, EXP1, NUP84, TRM3, QRI7, POL3, GET3, BUG1, RPN6, PMT1, PMT5, ASM4, LUC7, YDL086W, SUB2, THI3,
MRK1, MDH3, IDP1, TSR1, USO1, MBP1, PSA1, MCH1, SLC1, STP4, SIT4, MTF2, NAT1, PRM7, BSC1, GPR1, SLM3, RTK1, GPD1, GPM2, OSH2, NHP10, SOK1, GAL3, SNQ2,
KCS1, GCV1, NSI1, VPS54, PST2, MRH1, LYS14, BAP3, HEM12, AIM7, DOS2, DOA4, FMP16, IPT1, TPS2, RAD55, VPS41, PDC2, RRP1, SLU7, RLI1, DNF2, MSH6, GRX3, TVP15,
STE5, SPO71, TMN2, FOB1, TMA64, KIN1, INO2, YDR124W, ARO1, MTC5, SAC6, YCF1, SWI5, KGD2, NUM1, GIR2, ENT5, CPR1, SAC3, SSY1, SEC1, CDC37, SEC7, HSP42, SUP35,
ARG82, HMO1, RSM24, NGG1, SDH4, SND1, CCT6, SLY1, HST4, MSS116, CAB5, CBS2, COQ4, ADR1, MFB1, GTB1, ADK1, SIR4, IVY1, COX20, HEM1, MRPL7, SEC26, PRP28, PEX5,
VHS1, BTT1, RKM4, HSP78, DIN7, AKR1, CIA1, CCC2, GLO2, MTH1, MRX10, GCN2, NSE3, RTT103, HRQ1, SRP101, HDA2, MHR1, SUR2, ATP5, PRO1, CFT1, CPR5, PFU1, RAD34,
SWA2, ASP1, MRPL35, TIM11, UBX5, IRC3, RQC1, SWR1, MSN5, MRPS28, YDR338C, YDR341C, HXT7, HXT6, SVF1, PAL1, SPC110, EAF1, TFC6, CDC40, ESF1, KEI1, YPR1, BCS1, YRA1,
EFT2, RVS167, SHE9, RPT3, UTP5, HPT1, URH1, MRP20, PDR15, TRS120, ADE8, SIZ1, STE14, DFM1, RRP17, YDR415C, SYF1, HKR1, SIP1, CYM1, NPL3, GPI17, PPZ2, YDR444W, PPN1,
NHX1, TOM1, TFB3, SPP41, PKH3, JIP4, PHO8, VPS72, MZM1, RSM28, VPS3, PUF6, ITR1, SEC20, SAM2, LPP1, GMC1, GNP1, EMI1, GRX2, EMI2, GRH1, EUG1, FPR2, HLR1,
QCR7, FIT1, STL1, FDC1, YRF1-1, YEL077C, YEL073C, SIT1, CAN1, CIN8, MAK10, AFG1, FRD1, GLY1, MCM3, SPF1, YEL025C, RIP1, GEA2, PXP1, MMS21, GTT3, EDC3, UBC8, GLC3,
WBP1, MNN1, PMI40, SEC3, PRP22, BIM1, AFG3, GPA2, RPN3, SRB4, GCD11, CHO1, GAL83, FIR1, ARB1, GLN3, SAH1, TPA1, HOM3, PIC2, HIS1, FCY2, CEM1, VHR2, RGI1,
MOT2, ARG56, PTP3, ICP55, YER079W, SER3, AIM10, MET6, TSC11, UBP9, SSA4, NUP157, GLE2, TMN3, BOI2, GLO3, YCK3, DSE1, RSP5, LCP5, SAK1, GDI1, EMP65, COX15, SCC4,
SPI1, UBP3, PET122, OXA1, BEM2, MYG1, SPT2, CHD1, DNF1, RPH1, BRR2, RAD24, TMT1, ECM32, BMH1, PDA1, FMP10, YRF1-2, YFL066C, ZNF1, FMP32, SEC53, LAM5, RPO41, MIL1,
RIM15, HAC1, AGX1, CAK1, EPL1, LPD1, GNA1, BLM10, VTC2, NIC96, RPN11, YFR006W, GCN20, UBP6, IOC3, CMK1, GSY1, AIP5, IGD1, ATG18, ULI1, RSC8, IRC5, SAP155, ERJ5,
KEG1, DUG1, BNA6, RMD8, RET2, HXK1, ADH4, FZF1, HXK2, RMR1, GUS1, RTF1, DOC1, MTO1, ADE57, SEC15, SAP4, SHE10, VID30, COG1, EDC1, NIF3, BOL2, MDM34, SKI8,
VAM7, MIG2, SPT16, CHC1, EMP24, YIP4, MDS3, DSD1, GCN1, HOS2, COX13, TPN1, TOS3, MPT5, YGL176C, SAE2, XRN1, YRB30, SUT1, YIP5, AIM14, AMS1, CDC43, PEX14, INO80,
ARO2, YGL140C, SEC27, RSM23, SOH1, SCS3, MET13, NAB2, PRP43, CDC20, SLD3, TAF6, RMD9, MLC1, VPS73, YGK1, SEH1, NUP145, NBP35, MF(ALPHA)2, YGL088W, MAD1, GUP1, SCY1, HNM1,
HSF1, AFT1, MNP1, PUS2, PKP2, SDS23, OLE1, MST27, TYW3, RPT6, DST1, HEM2, OCH1, PNC1, MIG1, AGA2, SCW11, CWH41, TRP5, PGD1, GET1, ATE1, PUF4, PMA1, PMC1,
COG7, CDH1, SWC4, CUL3, ECT1, STF2, SEC9, NMA2, MCY1, SNU71, MSB2, UGA1, YGR026W, MSP1, ERV1, IMO32, CAX4, ACB1, ORM1, BUD9, NQM1, MUP1, RSC1, ADE6, VHT1,
ROM1, TWF1, GCD2, PIL1, CTT1, UTP22, VAS1, ESP1, MDR1, PCP1, VOA1, CLB1, YGR111W, SHY1, SPT6, NUP57, MEP1, YGR122W, ASN2, YGR126W, UTP8, SYF2, YGR130C, CAF130, VPS62,
BTN2, SKN1, CCM1, CYS4, TIF4631, PSD2, MSM1, YIP1, CBP4, ATF2, PBP1, UBR1, TFG1, HIP1, XKS1, FYV8, PMT6, ADE3, TDA10, CIR1, YGR210C, ZPR1, SLI1, CCH1, CRM1,
YGR237C, PFK1, MPC3, LSC2, BRF1, SOL4, RIE1, COQ6, GND2, MTM1, RAD2, APL6, SLH1, YOR1, ERV29, ZUO1, BIO2, MAL11, YRF1-3, CBP2, MUP3, SBP1, ECM29, RIM4, NPR3,
SPO11, AIM17, OPI1, YHL008C, STE20, MRP4, LAG1, HSE1, OSH7, LEU5, NEM1, GPA1, SOD2, TDA3, DIA4, YSC84, YSC83, ARG4, MYO1, MAS2, VMA16, RPN1, DAP2, ERC1, YHR033W,
NEL1, BRL1, PUT2, MSC7, SRB2, DOG2, DOG1, INM1, SMF2, RSC30, CPR2, FYV4, HTD2, DYS1, ERG7, OSH3, QNS1, PTC7, IRE1, LAM4, KSP1, STE12, RTC3, HXT4, SFB3,
TRA1, KIC1, SBE22, GRE3, YHR112C, APE4, TOM71, MSH1, NDT80, FUR1, YHR131C, YHR140W, DSE2, CRP1, MTC6, LAM1, KEL1, TDA11, PRP8, MTG2, ATG7, CTR2, OYE2, GND1, KOG1,
GPI16, PTH1, ERG9, EGD2, NVJ1, PPX1, SET5, IMD2, YIL177C, SUC2, AIM20, COA1, UBP7, GUT2, ESL1, MCM10, MLP2, SLN1, SSL2, CCT2, TMA108, OM45, ASG1, TAO3, STH1,
KGD1, AYR1, HIS5, NUP159, HOS4, SLM1, SHQ1, FMC1, ICE2, AVT7, KTR7, SDS3, THS1, SER33, SEC6, YIL067C, VHR1, NEO1, PIG2, CBR1, PKP1, GVP36, APQ12, NOT3, CST6,
CKA1, BCY1, ULP2, SSM4, EMC5, RPB3, FAA3, INP51, YIL001W, MPH1, AIM21, PAN1, EGH1, VLD1, RPR2, YIR016W, MRS1, SEC11, DAL81, DCG1, MGA2, NRE1, IRC24, YJL225C, CBP1,
LAA1, UBP12, ELO1, CDC6, SET2, ERG20, QCR8, HAL5, TPK1, FAR1, VPS35, INO1, YAK1, YUR1, MRS3, TRK1, SPT10, MTC1, MDV1, CCT7, MEF2, BCK1, BBC1, CCT3, VTC4,
NOP9, CCT8, CYR1, OST1, AVT1, SAG1, MHO1, SPC1, PEX39, MDE1, BNA1, RAV1, RAD26, GEF1, URB2, SSC1, CYC1, OSM1, BFA1, PTK2, CCT5, TOR1, LIA1, NPA3, OPI3,
HOC1, MIR1, BNA2, YJR079W, AIM24, YJR084W, TMH11, STE18, BIR1, GRR1, JSN1, BUD4, YJR096W, YJR098C, URA8, ECM27, LIH1, YMR1, NNF1, RSM7, STE24, ATP2, IBA57, VPS70, RSF2,
XPT1, MET5, IML1, HIR3, PMT4, DAN4, YJR154W, AAD10, MPH3, OXP1, TRP3, UBA1, EMC3, ADD66, EAP1, TOR2, MNN4, FAS1, COY1, STE3, ZRT3, TPO5, SNU114, NNK1, KKQ8,
TPK3, MCD4, NNR2, MCR1, SDH1, AVT3, RPT1, SDH3, APL2, OCT1, RMA1, MYO3, PMU1, RRN3, SSH4, SRP21, HAP4, SLD2, AAT1, APE1, YPF1, MBR1, YKL091C, CAB3, MDH1,
RRP14, TEF4, VMA5, PSG1, MUD2, LHS1, NUP100, YNK1, NUP120, TMA19, ASK1, ELM1, RGT1, UGP1, TUL1, MAE1, TFA1, TCD2, URA6, CDC16, SPT23, RAM2, SWD2, ATP7, URB1,
UFD4, VPS1, MRPL13, RSC4, TOF2, YKR015C, MIC60, HEL1, YKR018C, ALY1, RQT4, BCH2, SAP190, SPO14, YKR041W, TRK2, MRS4, DYN1, GLG1, MTD1, HBS1, MRPL20, OMA1, TGL4, MLP1,
ESL2, YLL066C, PAU18, YBT1, FPS1, SDH2, VPS13, UBI4, ENT4, GPI13, FRA1, HSP104, SSA2, SPA2, KNS1, COX19, DPS1, PUF3, SOF1, COX17, MMM1, DNM1, YLR001C, NOC3, PPR1,
YEH2, IZH3, UBR2, ADE16, RPL15A, RSC58, COX12, RIC1, PDC1, FRE8, EMA19, MNL2, SHM2, FRS1, PET309, MEF1, RGR1, LAM6, FMP25, SIC1, EMP46, SRL2, EMP70, RAX2, CSF1,
GAA1, ALT1, GIS3, IOC2, ICT1, ERG27, LCL2, REA1, YLR112W, AVL9, CFT2, MSL5, YPS1, YLR126C, DIP2, ZRT2, USB1, CKI1, PDC5, RKM5, SLS1, ACS2, SEC10, UPS2, YLR177W,
TFS1, SWI6, MDL1, ATG26, PEX13, HCR1, HMX1, HRD3, SEC13, CLB4, UTP13, IFH1, BNA5, THI7, FAR10, LIP2, SYM1, CQD2, HAP1, GSY2, HSP60, PDR8, DCS1, MCM5, YSH1,
YLR278C, CTS1, GUF1, SEC72, HRI1, STT4, IMH1, CDC25, BUD6, MMS22, SFH1, KAP95, ORM2, NIT3, LUG1, BUD8, TAL1, ILV5, RSC2, ADE13, RPS22B, SSQ1, ROM2, VID22, STP3,
SEC61, NAM2, IKI3, SWC7, VAC14, ATP10, CST9, COX8, VPS33, AFG2, SKI2, BDF1, UTP21, VIP1, CTR3, CDC73, YLR419W, DCK1, ATG17, SPP382, TUS1, MAG2, ECM30, MRPL4, HMG2,
LEU3, SST2, FMP27, NBP1, YRF1-4, YRF1-5, COS3, ERO1, MSC1, RSC9, ERG13, TUB3, NDI1, ATR1, VAN1, COQ5, NUP188, CAC2, TSL1, VPS9, UTP14, RPM2, AIM33, YML082W, TDA9,
WAR1, HMG1, FPR3, TCB3, DAK1, ORC1, NTE1, HUG1, SML1, IMD4, SPC2, CYB2, YML053C, SUR7, GSF2, PRP39, RRN11, SRC1, NDC1, RCF1, USA1, TSA1, YOX1, CVM2, YML018C,
UBX2, ERV25, SPT5, MRPL39, GIS4, GLO1, CDC5, CLU1, SEC59, ERG5, SOK2, STB4, FMS1, UBC7, YMR027W, FAR8, EIS1, HOF1, ARP9, MSN2, YET2, MCM1, IOC4, NUP116, STV1,
FET3, RNA14, ARG7, KAR5, SOV1, MOT3, ABF2, CTF18, NAM7, ISF1, SEG1, PDL32, VBA1, YTA12, YMR090W, NPL6, AIP1, UTP15, CTF13, MTG1, ATP25, PGM2, YKU80, MYO5, HFD1,
MED11, ADE17, STO1, DLT1, ECM16, POM152, GID8, SIP5, SWP1, DNF3, MSS11, PAH1, MLH1, CEP3, ALD3, EAR1, DDR48, ADD37, HSC82, YMR187C, GCV2, SGS1, ICY1, YMR196W, CLN1,
PFK2, YMR206W, HFA1, YMR209C, MGL2, DML1, EFR3, CEF1, SCJ1, TRS130, ESC1, TAF7, RRP5, RNH1, ZRC1, COA6, FAA4, RKR1, GAD1, HOR7, YMR253C, PET111, TPS3, YMR262W, RSN1,
PPA2, TMA23, SCS7, ZDS1, RCE1, FCP1, PRM15, CAT8, NGL2, DSS1, HSH155, TDA1, LCB1, PRC1, LIP1, ADE4, ATM1, YME2, PSE1, NIP1, YRF1-6, RPD3, PEX6, MDJ2, EGT2,
FIG4, VNX1, PFS2, PHA2, ATP11, KRI1, YPT11, RPL18B, CLA4, PUS4, SEC21, CUS2, MRPL10, CAF120, BOR1, GOR1, SEC2, BNI1, BSC4, LYP1, PIK1, IST1, POL2, DSL1, SIP3,
FOL1, MRPL17, CRS1, CWC25, SLA2, ATG2, LAP3, KEX2, PDR16, ELA1, CNM67, SSU72, POP1, ADE12, MGS1, PPN2, RAP1, PEX17, VID27, MER1, PSY2, WHI3, SWT21, UBP10, NPR1,
MDG1, APC1, PSD1, RIA1, YGP1, ALF1, LSM7, MFA2, MPF1, MEP2, THO2, NAM9, EAF7, YNL134C, KRE33, CPT1, NMA111, TOM70, DCP2, DMA2, DBP2, YNL108C, MET4, POL1, AVT4,
MIC27, RAS2, NST1, TCB2, TPM1, MSK1, LAT1, AQR1, GCD10, NOP2, POR1, VAC7, SNI445, SFB2, ALG11, LAP2, COG6, IDH1, SAM50, EFM6, HDA1, PUB1, PBI2, PYP1, ASI3,
MRP7, HRB1, DOM34, NRM1, PRP2, ARE2, MRPL50, SEC12, ZNG1, ALG12, SSK2, ABZ1, SOL1, EGO4, DBP6, ZRG17, COQ2, MVD1, AGA1, PET494, FPK1, YNR048W, MSO1, BRE5, NOG2,
BIO5, BIO4, BIO3, YNR061C, DSE4, COS10, PAU6, BDS1, ENB1, ZPS1, FRE7, GRE2, SPT20, CTR9, PPM2, ARG8, HRP1, YOL118C, RRI2, MSN1, WSC3, NDJ1, SDD3, COQ3, YPQ1,
HAL9, DUF1, ADH1, PHM7, IRA2, AVO1, YOL075C, DSC2, HST1, RTG1, RIB2, MET22, CRT10, GPD2, ARG1, YOL057W, THI20, AIM39, SPE2, GAL11, GSH2, YOL036W, SMC5, SIL1, YOL029C,
YAP7, MDM38, IFM1, DIS3, TAT2, HRD1, PLB3, RCL1, TOP1, SIN3, ALG6, AUS1, PET127, HST3, CUE5, VHS3, RPL3, YNG1, CYT1, MSA1, VPS5, GYP1, TGL5, WHI5, TCB1,
ECM3, CMR2, ARF3, NUP1, KTR1, RGS2, INP53, AZF1, RPO31, RTC5, GCY1, PFY1, LEO1, UBP2, CAT5, ADE2, YOR131C, EFT1, SFL1, ARP8, ELG1, MDM32, RPB2, SLP1, NFI1,
GLN4, YRM1, DCS2, MED4, HEM15, GAC1, LAS17, SER1, TUF1, MSB1, ULS1, THI72, BFR1, MRM1, HIS3, NOC2, MGM1, STE4, STE13, HER1, MCP1, WTM2, WTM1, DFR1, ABP140,
PUS7, ESA1, APC5, CLP1, TUM1, SEC63, RPT4, RPN8, GPN2, DSE3, PNT1, HRK1, PAC1, VPH1, TPO4, HUA2, RDL2, MPD1, YOR289W, SNF2, YPK9, YOR296W, RAX1, ISW2, SNU66,
SPS4, SFG1, FAA1, PMT3, LDB19, PRO2, FRT1, MYO2, MIP1, VMA4, MRS2, ALA1, YOR342C, YOR343C, TYE7, PYK2, PUT4, TFB6, CIR2, VTS1, PRT1, PIP2, GPB1, GDH1, MDL2,
KAR9, PLC1, DIP5, KEL3, YAH1, GYP5, GAL4, YPL247C, HUT1, HSP82, RVB2, FAS2, NEW1, MMT2, FMP40, PCL8, SAR1, CBP3, TYW1, HRR25, APL5, MF(ALPHA)1, UIP4, MRN1, RTT10,
TCO89, CUP9, MEX67, SET6, YPL162C, CDC60, AIM44, KIP2, GIP3, COX11, NAN1, DBP1, BEM3, CAR1, CQD1, SYH1, MSD1, ELP4, ATG21, EEB1, SEC62, NOG1, SSU1, GLR1, YDC1,
MOT1, ATP4, YTA6, TIM50, YPL062W, MFM1, PDR12, LGE1, DIG1, SSN3, ISM1, ERG10, SMA1, SKS1, MET12, RAD1, VTC3, IRC15, CIP1, MRPS16, RRP12, TAF3, RET3, RQC2, NCR1,
AEP3, LSP1, ULA1, AIM45, HAA1, RPA135, MRX21, MCM4, AGC1, SDD4, YME1, ATH1, YOP1, APL4, CSR2, SRO7, VMA13, PUF2, TAH18, SEC8, UBA3, LTP1, GRS2, MDM36, SRP54,
YPR089W, NVJ2, SYT1, TMH18, PRE2, FHL1, COG4, YTH1, MRD1, PIS1, RGC1, RRG8, HOB2, CLB2, AXL1, CTR1, YLH47, RRP9, MEP3, LOA1, ASN1, YPR147C, NCE102, SUE1, URN1,
NCA2, TPO3, TDA6, GPH1, SGV1, ORC4, YPR172W, BET2, SEC23, DPM1, GDB1, SKI3, QCR2, SNR82, BDH2, BDH1, GPB2, PEX22, OAF1, AIM2, GEM1, GCV3, PTA1, ERV46, CLN3,
FUN12, GIP4, MYO4, DRS2, LTE1, PMT2, FUN26, FUN30, PSK1, TPD3, NTG1, DEP1, ERP2, SSA1, VPS8, TFC3, NUP60, ERP1, BUD14, ADE1, CDC15, PRM9, SWH1, YBL112C, YBL111C,
SRO77, PKC1, SEA4, ATP1, BNA4, BRN1, MRX3, MAP2, TEL1, BOI1, ALG3, YBL081W, NUP170, ILS1, AAR2, SEF1, PRX1, SHP1, PTC3, SEC17, EDE1, PSY4, COR1, YBL044W, URA7,
APL3, RIB1, PET9, YBL029C-A, MCM2, PIM1, HAP3, PEP1, FUS3, ACH1, RRN6, FMT1, SCT1, HIR1, SLA1, LDB7, UTP20, NTH2, RER2, COQ1, UGA2, IPP1, GRX7, MNN2, KAP104,
SCO2, ETR1, YPK3, CDS1, RKM3, RPL4A, YBR032W, CHS2, ATP3, GIP1, RFS1, YBR053C, PRP6, MRX18, MUM2, UBP14, AKL1, ORC2, NRG2, HSP26, PFF1, RPG1, SPT7, UBC4, TEC1,
MIS1, KHA1, GWT1, TRL1, ARP4, SCP160, PRY1, PRY3, ICS3, NET1, SMC3, JEM1, YJL068C, DLS1, LAS21, NUP82, ZAP1, LOG1, TIM54, PEP8, IRC8, MTR4, UBX6, GYP6, MHP1,
NSP1, NUP192, TAD2, KAR2, HCA4, YPR204W, YBR219C, COQ21, YCL019W, YDR034C-D, SNR19, RDN25-2, YDR034C-C, YDR210W-A, YDR261C-C, YDR365W-A, LYS20, YER078W-A, ITS2-1, YER137C-A, YFL002W-A, SNR17A, YAR010C, YGR027W-A, YGR109W-B,
YGR109W-A, YHL009W-A, SNR11, YHR007C-A, RDN5-6, RDN58-2, YHR175W-A, YIL082W-A, YJR028W, YJR026W, RDN37-2, LYS21, TAR1, YLR154C-H, YLR154C-G, YLR157C-A, YLR227W-A, YLR256W-A, SNR189, NME1, YLR410W-A, YML040W, GIP2, CMC4, SNR10,
YNL054W-A, YNL042W-B, YOL103W-A, SNR13, ITS1-1, YOR192C-A, YOR343W-B, YOR343W-A, YRF1-8, YPL257W-A, LSR1, YPR137C-A, YPR158C-C, YBL005W-A, YBR196C-B, YJL047C-A, SNR3, SNR30, SNR34, SNR35, SNR42, SNR44, SNR45, SNR5, SNR8,
SNR9, SUF7, YCL020W, YDR210W-B, YDR261W-A, YDR261W-B, YFL002W-B, YGR161W-A, YGR161W-B, YGR161W-C, YLR410W-B, YMR046C, YOR192C-B, YPR159C-A, YNCP0022W, YNCE0022C, YNCN0009W, YNCG0032W, NAG1, RPR1, SCR1, SRG1, YBL100W-A, YBL100W-B, COX26,
MEO1, RDN5-1, DPC13, MIN9, RDN58-1, RDN5-2, RDN5-3, RDN5-4, RDN25-1

RNA-seq analysis - WT vs TF Deletion (indirect evidence; Shin 2021, PMID 33842449). Strain SR7. Condition: A colony of yeast cells was pre-cultured in 5 mL YPD for 24 h at 30°C and 250 rpm. The culture containing 25 or 2.5 mg cells  was centrifuged at 15,000 rpm for 1 min at 4°C. The cells were resuspended in 50 mL YPX (40 g/L xylose) in a 250 mL Erlenmeyer flask. RNA was extracted from exponentially growing 0.5 mg cells. Transcription factor gene deletion. Genes negatively regulated (2034):
PHO5, RXT2, SND3, AIM3, YSA1, CYC8, LYS2, TKL2, MUD1, CBP6, GRS1, MRPL36, TFC1, TPS1, VMA2, CCZ1, ATG42, IRA1, ADH5, ARA1, SPP381, RIB7, AMN1, IFA38, ARL1,
SEC66, SMY2, ECM31, EHT1, FZO1, YPC1, TAF5, BEM1, DER1, MCM7, KTR3, FTH1, DUR12, SDS24, YBP1, PYC2, YBR220C, PDB1, ROT2, OM14, PBP2, VHC1, AAG1, THI2, ALG7,
ISW1, HIS7, MRPS5, SHM1, YPT10, TSC10, PAF1, SSH1, APE3, SNF5, MAL33, MAL31, COS2, HMLALPHA2, HMLALPHA1, FYV5, MIC10, PRD1, KAR4, LRE1, APA1, EMC1, MGR1, PDI1, YCL042W,
GLK1, GID7, SRO9, GRX1, LSB5, HIS4, FUS1, FRM2, AGP1, YCL021W-A, NFS1, BUD3, GBP2, SGF29, YCR006C, SAT4, RVS161, CWH43, MAK32, HSP30, YCR023C, YCR025C, SYP1, BPH1, SNT1,
RRP43, PHO87, MATALPHA2, MATALPHA1, YCR041W, TAF2, PER1, ARE1, TVS1, HCM1, SED4, ATG15, RSA4, SOL2, ERS1, PAT1, SRB8, TUP1, ABP1, FIG2, KIN82, CDC39, HMRA2, LRG1, PHO13,
SHS1, HBT1, PRR2, RTN2, GGC1, SEC31, SNF3, NUS1, UFD2, VMA1, INH1, DLD2, DLD1, GLT1, SFA1, NRP1, CDC9, DHH1, CMR1, CLB3, ATG9, RPN5, LDB17, COP1, CRD1,
BPL1, RPO21, ARF2, CDC53, STF1, YDL129W, CDC48, HNT1, YDL124W, SNA4, EXP1, NUP84, TRM3, QRI7, POL3, GET3, BUG1, RPN6, PMT1, PMT5, ASM4, LUC7, YDL086W, SUB2, THI3,
MRK1, MDH3, IDP1, TSR1, USO1, MBP1, PSA1, MCH1, SLC1, STP4, SIT4, MTF2, NAT1, PRM7, BSC1, GPR1, SLM3, RTK1, GPD1, GPM2, OSH2, NHP10, SOK1, GAL3, SNQ2,
KCS1, GCV1, NSI1, VPS54, PST2, MRH1, LYS14, BAP3, HEM12, AIM7, DOS2, DOA4, FMP16, IPT1, TPS2, RAD55, VPS41, PDC2, RRP1, SLU7, RLI1, DNF2, MSH6, GRX3, TVP15,
STE5, SPO71, TMN2, FOB1, TMA64, KIN1, INO2, YDR124W, ARO1, MTC5, SAC6, YCF1, SWI5, KGD2, NUM1, GIR2, ENT5, CPR1, SAC3, SSY1, SEC1, CDC37, SEC7, HSP42, SUP35,
ARG82, HMO1, RSM24, NGG1, SDH4, SND1, CCT6, SLY1, HST4, MSS116, CAB5, CBS2, COQ4, ADR1, MFB1, GTB1, ADK1, SIR4, IVY1, COX20, HEM1, MRPL7, SEC26, PRP28, PEX5,
VHS1, BTT1, RKM4, HSP78, DIN7, AKR1, CIA1, CCC2, GLO2, MTH1, MRX10, GCN2, NSE3, RTT103, HRQ1, SRP101, HDA2, MHR1, SUR2, ATP5, PRO1, CFT1, CPR5, PFU1, RAD34,
SWA2, ASP1, MRPL35, TIM11, UBX5, IRC3, RQC1, SWR1, MSN5, MRPS28, YDR338C, YDR341C, HXT7, HXT6, SVF1, PAL1, SPC110, EAF1, TFC6, CDC40, ESF1, KEI1, YPR1, BCS1, YRA1,
EFT2, RVS167, SHE9, RPT3, UTP5, HPT1, URH1, MRP20, PDR15, TRS120, ADE8, SIZ1, STE14, DFM1, RRP17, YDR415C, SYF1, HKR1, SIP1, CYM1, NPL3, GPI17, PPZ2, YDR444W, PPN1,
NHX1, TOM1, TFB3, SPP41, PKH3, JIP4, PHO8, VPS72, MZM1, RSM28, VPS3, PUF6, ITR1, SEC20, SAM2, LPP1, GMC1, GNP1, EMI1, GRX2, EMI2, GRH1, EUG1, FPR2, HLR1,
QCR7, FIT1, STL1, FDC1, YRF1-1, YEL077C, YEL073C, SIT1, CAN1, CIN8, MAK10, AFG1, FRD1, GLY1, MCM3, SPF1, YEL025C, RIP1, GEA2, PXP1, MMS21, GTT3, EDC3, UBC8, GLC3,
WBP1, MNN1, PMI40, SEC3, PRP22, BIM1, AFG3, GPA2, RPN3, SRB4, GCD11, CHO1, GAL83, FIR1, ARB1, GLN3, SAH1, TPA1, HOM3, PIC2, HIS1, FCY2, CEM1, VHR2, RGI1,
MOT2, ARG56, PTP3, ICP55, YER079W, SER3, AIM10, MET6, TSC11, UBP9, SSA4, NUP157, GLE2, TMN3, BOI2, GLO3, YCK3, DSE1, RSP5, LCP5, SAK1, GDI1, EMP65, COX15, SCC4,
SPI1, UBP3, PET122, OXA1, BEM2, MYG1, SPT2, CHD1, DNF1, RPH1, BRR2, RAD24, TMT1, ECM32, BMH1, PDA1, FMP10, YRF1-2, YFL066C, ZNF1, FMP32, SEC53, LAM5, RPO41, MIL1,
RIM15, HAC1, AGX1, CAK1, EPL1, LPD1, GNA1, BLM10, VTC2, NIC96, RPN11, YFR006W, GCN20, UBP6, IOC3, CMK1, GSY1, AIP5, IGD1, ATG18, ULI1, RSC8, IRC5, SAP155, ERJ5,
KEG1, DUG1, BNA6, RMD8, RET2, HXK1, ADH4, FZF1, HXK2, RMR1, GUS1, RTF1, DOC1, MTO1, ADE57, SEC15, SAP4, SHE10, VID30, COG1, EDC1, NIF3, BOL2, MDM34, SKI8,
VAM7, MIG2, SPT16, CHC1, EMP24, YIP4, MDS3, DSD1, GCN1, HOS2, COX13, TPN1, TOS3, MPT5, YGL176C, SAE2, XRN1, YRB30, SUT1, YIP5, AIM14, AMS1, CDC43, PEX14, INO80,
ARO2, YGL140C, SEC27, RSM23, SOH1, SCS3, MET13, NAB2, PRP43, CDC20, SLD3, TAF6, RMD9, MLC1, VPS73, YGK1, SEH1, NUP145, NBP35, MF(ALPHA)2, YGL088W, MAD1, GUP1, SCY1, HNM1,
HSF1, AFT1, MNP1, PUS2, PKP2, SDS23, OLE1, MST27, TYW3, RPT6, DST1, HEM2, OCH1, PNC1, MIG1, AGA2, SCW11, CWH41, TRP5, PGD1, GET1, ATE1, PUF4, PMA1, PMC1,
COG7, CDH1, SWC4, CUL3, ECT1, STF2, SEC9, NMA2, MCY1, SNU71, MSB2, UGA1, YGR026W, MSP1, ERV1, IMO32, CAX4, ACB1, ORM1, BUD9, NQM1, MUP1, RSC1, ADE6, VHT1,
ROM1, TWF1, GCD2, PIL1, CTT1, UTP22, VAS1, ESP1, MDR1, PCP1, VOA1, CLB1, YGR111W, SHY1, SPT6, NUP57, MEP1, YGR122W, ASN2, YGR126W, UTP8, SYF2, YGR130C, CAF130, VPS62,
BTN2, SKN1, CCM1, CYS4, TIF4631, PSD2, MSM1, YIP1, CBP4, ATF2, PBP1, UBR1, TFG1, HIP1, XKS1, FYV8, PMT6, ADE3, TDA10, CIR1, YGR210C, ZPR1, SLI1, CCH1, CRM1,
YGR237C, PFK1, MPC3, LSC2, BRF1, SOL4, RIE1, COQ6, GND2, MTM1, RAD2, APL6, SLH1, YOR1, ERV29, ZUO1, BIO2, MAL11, YRF1-3, CBP2, MUP3, SBP1, ECM29, RIM4, NPR3,
SPO11, AIM17, OPI1, YHL008C, STE20, MRP4, LAG1, HSE1, OSH7, LEU5, NEM1, GPA1, SOD2, TDA3, DIA4, YSC84, YSC83, ARG4, MYO1, MAS2, VMA16, RPN1, DAP2, ERC1, YHR033W,
NEL1, BRL1, PUT2, MSC7, SRB2, DOG2, DOG1, INM1, SMF2, RSC30, CPR2, FYV4, HTD2, DYS1, ERG7, OSH3, QNS1, PTC7, IRE1, LAM4, KSP1, STE12, RTC3, HXT4, SFB3,
TRA1, KIC1, SBE22, GRE3, YHR112C, APE4, TOM71, MSH1, NDT80, FUR1, YHR131C, YHR140W, DSE2, CRP1, MTC6, LAM1, KEL1, TDA11, PRP8, MTG2, ATG7, CTR2, OYE2, GND1, KOG1,
GPI16, PTH1, ERG9, EGD2, NVJ1, PPX1, SET5, IMD2, YIL177C, SUC2, AIM20, COA1, UBP7, GUT2, ESL1, MCM10, MLP2, SLN1, SSL2, CCT2, TMA108, OM45, ASG1, TAO3, STH1,
KGD1, AYR1, HIS5, NUP159, HOS4, SLM1, SHQ1, FMC1, ICE2, AVT7, KTR7, SDS3, THS1, SER33, SEC6, YIL067C, VHR1, NEO1, PIG2, CBR1, PKP1, GVP36, APQ12, NOT3, CST6,
CKA1, BCY1, ULP2, SSM4, EMC5, RPB3, FAA3, INP51, YIL001W, MPH1, AIM21, PAN1, EGH1, VLD1, RPR2, YIR016W, MRS1, SEC11, DAL81, DCG1, MGA2, NRE1, IRC24, YJL225C, CBP1,
LAA1, UBP12, ELO1, CDC6, SET2, ERG20, QCR8, HAL5, TPK1, FAR1, VPS35, INO1, YAK1, YUR1, MRS3, TRK1, SPT10, MTC1, MDV1, CCT7, MEF2, BCK1, BBC1, CCT3, VTC4,
NOP9, CCT8, CYR1, OST1, AVT1, SAG1, MHO1, SPC1, PEX39, MDE1, BNA1, RAV1, RAD26, GEF1, URB2, SSC1, CYC1, OSM1, BFA1, PTK2, CCT5, TOR1, LIA1, NPA3, OPI3,
HOC1, MIR1, BNA2, YJR079W, AIM24, YJR084W, TMH11, STE18, BIR1, GRR1, JSN1, BUD4, YJR096W, YJR098C, URA8, ECM27, LIH1, YMR1, NNF1, RSM7, STE24, ATP2, IBA57, VPS70, RSF2,
XPT1, MET5, IML1, HIR3, PMT4, DAN4, YJR154W, AAD10, MPH3, OXP1, TRP3, UBA1, EMC3, ADD66, EAP1, TOR2, MNN4, FAS1, COY1, STE3, ZRT3, TPO5, SNU114, NNK1, KKQ8,
TPK3, MCD4, NNR2, MCR1, SDH1, AVT3, RPT1, SDH3, APL2, OCT1, RMA1, MYO3, PMU1, RRN3, SSH4, SRP21, HAP4, SLD2, AAT1, APE1, YPF1, MBR1, YKL091C, CAB3, MDH1,
RRP14, TEF4, VMA5, PSG1, MUD2, LHS1, NUP100, YNK1, NUP120, TMA19, ASK1, ELM1, RGT1, UGP1, TUL1, MAE1, TFA1, TCD2, URA6, CDC16, SPT23, RAM2, SWD2, ATP7, URB1,
UFD4, VPS1, MRPL13, RSC4, TOF2, YKR015C, MIC60, HEL1, YKR018C, ALY1, RQT4, BCH2, SAP190, SPO14, YKR041W, TRK2, MRS4, DYN1, GLG1, MTD1, HBS1, MRPL20, OMA1, TGL4, MLP1,
ESL2, YLL066C, PAU18, YBT1, FPS1, SDH2, VPS13, UBI4, ENT4, GPI13, FRA1, HSP104, SSA2, SPA2, KNS1, COX19, DPS1, PUF3, SOF1, COX17, MMM1, DNM1, YLR001C, NOC3, PPR1,
YEH2, IZH3, UBR2, ADE16, RPL15A, RSC58, COX12, RIC1, PDC1, FRE8, EMA19, MNL2, SHM2, FRS1, PET309, MEF1, RGR1, LAM6, FMP25, SIC1, EMP46, SRL2, EMP70, RAX2, CSF1,
GAA1, ALT1, GIS3, IOC2, ICT1, ERG27, LCL2, REA1, YLR112W, AVL9, CFT2, MSL5, YPS1, YLR126C, DIP2, ZRT2, USB1, CKI1, PDC5, RKM5, SLS1, ACS2, SEC10, UPS2, YLR177W,
TFS1, SWI6, MDL1, ATG26, PEX13, HCR1, HMX1, HRD3, SEC13, CLB4, UTP13, IFH1, BNA5, THI7, FAR10, LIP2, SYM1, CQD2, HAP1, GSY2, HSP60, PDR8, DCS1, MCM5, YSH1,
YLR278C, CTS1, GUF1, SEC72, HRI1, STT4, IMH1, CDC25, BUD6, MMS22, SFH1, KAP95, ORM2, NIT3, LUG1, BUD8, TAL1, ILV5, RSC2, ADE13, RPS22B, SSQ1, ROM2, VID22, STP3,
SEC61, NAM2, IKI3, SWC7, VAC14, ATP10, CST9, COX8, VPS33, AFG2, SKI2, BDF1, UTP21, VIP1, CTR3, CDC73, YLR419W, DCK1, ATG17, SPP382, TUS1, MAG2, ECM30, MRPL4, HMG2,
LEU3, SST2, FMP27, NBP1, YRF1-4, YRF1-5, COS3, ERO1, MSC1, RSC9, ERG13, TUB3, NDI1, ATR1, VAN1, COQ5, NUP188, CAC2, TSL1, VPS9, UTP14, RPM2, AIM33, YML082W, TDA9,
WAR1, HMG1, FPR3, TCB3, DAK1, ORC1, NTE1, HUG1, SML1, IMD4, SPC2, CYB2, YML053C, SUR7, GSF2, PRP39, RRN11, SRC1, NDC1, RCF1, USA1, TSA1, YOX1, CVM2, YML018C,
UBX2, ERV25, SPT5, MRPL39, GIS4, GLO1, CDC5, CLU1, SEC59, ERG5, SOK2, STB4, FMS1, UBC7, YMR027W, FAR8, EIS1, HOF1, ARP9, MSN2, YET2, MCM1, IOC4, NUP116, STV1,
FET3, RNA14, ARG7, KAR5, SOV1, MOT3, ABF2, CTF18, NAM7, ISF1, SEG1, PDL32, VBA1, YTA12, YMR090W, NPL6, AIP1, UTP15, CTF13, MTG1, ATP25, PGM2, YKU80, MYO5, HFD1,
MED11, ADE17, STO1, DLT1, ECM16, POM152, GID8, SIP5, SWP1, DNF3, MSS11, PAH1, MLH1, CEP3, ALD3, EAR1, DDR48, ADD37, HSC82, YMR187C, GCV2, SGS1, ICY1, YMR196W, CLN1,
PFK2, YMR206W, HFA1, YMR209C, MGL2, DML1, EFR3, CEF1, SCJ1, TRS130, ESC1, TAF7, RRP5, RNH1, ZRC1, COA6, FAA4, RKR1, GAD1, HOR7, YMR253C, PET111, TPS3, YMR262W, RSN1,
PPA2, TMA23, SCS7, ZDS1, RCE1, FCP1, PRM15, CAT8, NGL2, DSS1, HSH155, TDA1, LCB1, PRC1, LIP1, ADE4, ATM1, YME2, PSE1, NIP1, YRF1-6, RPD3, PEX6, MDJ2, EGT2,
FIG4, VNX1, PFS2, PHA2, ATP11, KRI1, YPT11, RPL18B, CLA4, PUS4, SEC21, CUS2, MRPL10, CAF120, BOR1, GOR1, SEC2, BNI1, BSC4, LYP1, PIK1, IST1, POL2, DSL1, SIP3,
FOL1, MRPL17, CRS1, CWC25, SLA2, ATG2, LAP3, KEX2, PDR16, ELA1, CNM67, SSU72, POP1, ADE12, MGS1, PPN2, RAP1, PEX17, VID27, MER1, PSY2, WHI3, SWT21, UBP10, NPR1,
MDG1, APC1, PSD1, RIA1, YGP1, ALF1, LSM7, MFA2, MPF1, MEP2, THO2, NAM9, EAF7, YNL134C, KRE33, CPT1, NMA111, TOM70, DCP2, DMA2, DBP2, YNL108C, MET4, POL1, AVT4,
MIC27, RAS2, NST1, TCB2, TPM1, MSK1, LAT1, AQR1, GCD10, NOP2, POR1, VAC7, SNI445, SFB2, ALG11, LAP2, COG6, IDH1, SAM50, EFM6, HDA1, PUB1, PBI2, PYP1, ASI3,
MRP7, HRB1, DOM34, NRM1, PRP2, ARE2, MRPL50, SEC12, ZNG1, ALG12, SSK2, ABZ1, SOL1, EGO4, DBP6, ZRG17, COQ2, MVD1, AGA1, PET494, FPK1, YNR048W, MSO1, BRE5, NOG2,
BIO5, BIO4, BIO3, YNR061C, DSE4, COS10, PAU6, BDS1, ENB1, ZPS1, FRE7, GRE2, SPT20, CTR9, PPM2, ARG8, HRP1, YOL118C, RRI2, MSN1, WSC3, NDJ1, SDD3, COQ3, YPQ1,
HAL9, DUF1, ADH1, PHM7, IRA2, AVO1, YOL075C, DSC2, HST1, RTG1, RIB2, MET22, CRT10, GPD2, ARG1, YOL057W, THI20, AIM39, SPE2, GAL11, GSH2, YOL036W, SMC5, SIL1, YOL029C,
YAP7, MDM38, IFM1, DIS3, TAT2, HRD1, PLB3, RCL1, TOP1, SIN3, ALG6, AUS1, PET127, HST3, CUE5, VHS3, RPL3, YNG1, CYT1, MSA1, VPS5, GYP1, TGL5, WHI5, TCB1,
ECM3, CMR2, ARF3, NUP1, KTR1, RGS2, INP53, AZF1, RPO31, RTC5, GCY1, PFY1, LEO1, UBP2, CAT5, ADE2, YOR131C, EFT1, SFL1, ARP8, ELG1, MDM32, RPB2, SLP1, NFI1,
GLN4, YRM1, DCS2, MED4, HEM15, GAC1, LAS17, SER1, TUF1, MSB1, ULS1, THI72, BFR1, MRM1, HIS3, NOC2, MGM1, STE4, STE13, HER1, MCP1, WTM2, WTM1, DFR1, ABP140,
PUS7, ESA1, APC5, CLP1, TUM1, SEC63, RPT4, RPN8, GPN2, DSE3, PNT1, HRK1, PAC1, VPH1, TPO4, HUA2, RDL2, MPD1, YOR289W, SNF2, YPK9, YOR296W, RAX1, ISW2, SNU66,
SPS4, SFG1, FAA1, PMT3, LDB19, PRO2, FRT1, MYO2, MIP1, VMA4, MRS2, ALA1, YOR342C, YOR343C, TYE7, PYK2, PUT4, TFB6, CIR2, VTS1, PRT1, PIP2, GPB1, GDH1, MDL2,
KAR9, PLC1, DIP5, KEL3, YAH1, GYP5, GAL4, YPL247C, HUT1, HSP82, RVB2, FAS2, NEW1, MMT2, FMP40, PCL8, SAR1, CBP3, TYW1, HRR25, APL5, MF(ALPHA)1, UIP4, MRN1, RTT10,
TCO89, CUP9, MEX67, SET6, YPL162C, CDC60, AIM44, KIP2, GIP3, COX11, NAN1, DBP1, BEM3, CAR1, CQD1, SYH1, MSD1, ELP4, ATG21, EEB1, SEC62, NOG1, SSU1, GLR1, YDC1,
MOT1, ATP4, YTA6, TIM50, YPL062W, MFM1, PDR12, LGE1, DIG1, SSN3, ISM1, ERG10, SMA1, SKS1, MET12, RAD1, VTC3, IRC15, CIP1, MRPS16, RRP12, TAF3, RET3, RQC2, NCR1,
AEP3, LSP1, ULA1, AIM45, HAA1, RPA135, MRX21, MCM4, AGC1, SDD4, YME1, ATH1, YOP1, APL4, CSR2, SRO7, VMA13, PUF2, TAH18, SEC8, UBA3, LTP1, GRS2, MDM36, SRP54,
YPR089W, NVJ2, SYT1, TMH18, PRE2, FHL1, COG4, YTH1, MRD1, PIS1, RGC1, RRG8, HOB2, CLB2, AXL1, CTR1, YLH47, RRP9, MEP3, LOA1, ASN1, YPR147C, NCE102, SUE1, URN1,
NCA2, TPO3, TDA6, GPH1, SGV1, ORC4, YPR172W, BET2, SEC23, DPM1, GDB1, SKI3, QCR2, SNR82, BDH2, BDH1, GPB2, PEX22, OAF1, AIM2, GEM1, GCV3, PTA1, ERV46, CLN3,
FUN12, GIP4, MYO4, DRS2, LTE1, PMT2, FUN26, FUN30, PSK1, TPD3, NTG1, DEP1, ERP2, SSA1, VPS8, TFC3, NUP60, ERP1, BUD14, ADE1, CDC15, PRM9, SWH1, YBL112C, YBL111C,
SRO77, PKC1, SEA4, ATP1, BNA4, BRN1, MRX3, MAP2, TEL1, BOI1, ALG3, YBL081W, NUP170, ILS1, AAR2, SEF1, PRX1, SHP1, PTC3, SEC17, EDE1, PSY4, COR1, YBL044W, URA7,
APL3, RIB1, PET9, YBL029C-A, MCM2, PIM1, HAP3, PEP1, FUS3, ACH1, RRN6, FMT1, SCT1, HIR1, SLA1, LDB7, UTP20, NTH2, RER2, COQ1, UGA2, IPP1, GRX7, MNN2, KAP104,
